RHEA:53460: 1-hexadecanoyl-2-(5Z,8Z,11Z-eicosatrienoyl)-sn-glycero-3-phosphocholine + cholesterol = cholesteryl (5Z,8Z,11Z)-eicosatrienoate + 1-hexadecanoyl-sn-glycero-3-phosphocholine

Left side:
- 1-hexadecanoyl-2-(5Z,8Z,11Z-eicosatrienoyl)-sn-glycero-3-phosphocholine [1-hexadecanoyl-2-[(5Z,8Z,11Z)-icosatrienoyl]-sn-glycero-3-phosphocholine]: CHEBI:86119; formula C44H82NO8P, charge 0; SMILES CCCCCCCC/C=C\C/C=C\C/C=C\CCCC(=O)O[C@H](COC(=O)CCCCCCCCCCCCCCC)COP(=O)([O-])OCC[N+](C)(C)C
- cholesterol: CHEBI:16113; formula C27H46O, charge 0; SMILES CC(C)CCC[C@@H](C)[C@H]1CC[C@H]2[C@@H]3CC=C4C[C@@H](O)CC[C@]4(C)[C@H]3CC[C@]12C
Right side:
- cholesteryl (5Z,8Z,11Z)-eicosatrienoate [cholesteryl (5Z,8Z,11Z)-icosatrienoate]: CHEBI:88752; formula C47H78O2, charge 0; SMILES CCCCCCCC/C=C\C/C=C\C/C=C\CCCC(=O)O[C@H]1CC[C@@]2(C)C(=CC[C@H]3[C@@H]4CC[C@H]([C@H](C)CCCC(C)C)[C@@]4(C)CC[C@@H]32)C1
- 1-hexadecanoyl-sn-glycero-3-phosphocholine: CHEBI:72998; formula C24H50NO7P, charge 0; SMILES CCCCCCCCCCCCCCCC(=O)OC[C@@H](O)COP(=O)([O-])OCC[N+](C)(C)C
Reaction SMILES (left to right): CCCCCCCC/C=C\C/C=C\C/C=C\CCCC(=O)O[C@H](COC(=O)CCCCCCCCCCCCCCC)COP(=O)([O-])OCC[N+](C)(C)C.[H][C@@]12C/C=C3/C[C@@H](O)CC[C@]3(C)[C@@]1([H])CC[C@@]1(C)[C@@]2([H])CC[C@]1([H])[C@H](C)CCCC(C)C>>[H][C@@]12C/C=C3/C[C@@H](OC(=O)CCC/C=C\C/C=C\C/C=C\CCCCCCCC)CC[C@]3(C)[C@@]1([H])CC[C@@]1(C)[C@@]2([H])CC[C@]1([H])[C@H](C)CCCC(C)C.CCCCCCCCCCCCCCCC(=O)OC[C@@H](O)COP(=O)([O-])OCC[N+](C)(C)C
Status: approved, chemically balanced.
Gene Ontology function: GO:0004607 phosphatidylcholine-sterol O-acyltransferase activity
Specific form of: a 1-hexadecanoyl-2-acyl-sn-glycero-3-phosphocholine + cholesterol = a cholesterol ester + 1-hexadecanoyl-sn-glycero-3-phosphocholine (RHEA:53452)

Enzymes curated in Swiss-Prot (5 proteins, 5 organisms):
- Homo sapiens (Human): LCAT, Phosphatidylcholine-sterol acyltransferase (P04180; physiological direction left-to-right; experimental; PMID:14636062)
- Mus musculus (Mouse): Lcat, Phosphatidylcholine-sterol acyltransferase (P16301; physiological direction left-to-right; by similarity)
- Oryctolagus cuniculus (Rabbit): LCAT, Phosphatidylcholine-sterol acyltransferase (P53761; physiological direction left-to-right; by similarity)
- Rattus norvegicus (Rat): Lcat, Phosphatidylcholine-sterol acyltransferase (P18424; physiological direction left-to-right; by similarity)
- Sus scrofa (Pig): LCAT, Phosphatidylcholine-sterol acyltransferase (P30930; physiological direction left-to-right; by similarity)

Literature: PMID:14636062
